# C1x-C2x:*-*:C1y+C1z-C1y+C2y; C1z-C2y:O1a-*:C1b+C1x+C1y-C1b+C2x+C1y
KEGG reaction class RC03402 (atom-type changes at the reaction centre, the different atoms and the matched atoms)

Substrate-product pairs
5-epi-Valiolol 7-phosphate / 1-epi-Valienol 7-phosphate

Reactions
5-epi-Valiolol 7-phosphate <=> 1-epi-Valienol 7-phosphate (R11244)

Pathways
Acarbose and validamycin biosynthesis (rn00525)
Metabolic pathways (rn01100)
Biosynthesis of secondary metabolites (rn01110)

Orthologs
cyclitol oxidoreductase (K20425)
